Pathway: siroheme biosynthesis
Organism: Hydrogenovibrio crunogenus (strain DSM 25203 / XCL-2) (Thiomicrospira crunogena)

Class: Porphyrin-containing compound metabolism

Sub-pathway: precorrin-2 from uroporphyrinogen III
Step 1 of 1: Siroheme synthase, gene cysG (Tcr_1160), UniProt Q31GG8, EC 2.1.1.107, 1.3.1.76, 4.99.1.4
  uroporphyrinogen III + 2 S-adenosyl-L-methionine = precorrin-2 + 2 S-adenosyl-L-homocysteine + H(+) [RHEA:32459]
  precorrin-2 + NAD(+) = sirohydrochlorin + NADH + 2 H(+) [RHEA:15613]
  siroheme + 2 H(+) = sirohydrochlorin + Fe(2+) [RHEA:24360]
  Evidence for the pathway: by sequence model

Sub-pathway: sirohydrochlorin from precorrin-2
Step 1 of 1: Siroheme synthase, gene cysG (Tcr_1160), UniProt Q31GG8, EC 2.1.1.107, 1.3.1.76, 4.99.1.4
  uroporphyrinogen III + 2 S-adenosyl-L-methionine = precorrin-2 + 2 S-adenosyl-L-homocysteine + H(+) [RHEA:32459]
  precorrin-2 + NAD(+) = sirohydrochlorin + NADH + 2 H(+) [RHEA:15613]
  siroheme + 2 H(+) = sirohydrochlorin + Fe(2+) [RHEA:24360]
  Function: Multifunctional enzyme that catalyzes the SAM-dependent methylations of uroporphyrinogen III at position C-2 and C-7 to form precorrin-2 via precorrin-1. Then it catalyzes the NAD-dependent ring dehydrogenation of precorrin-2 to yield sirohydrochlorin. Finally, it catalyzes the ferrochelation of sirohydrochlorin to yield siroheme.
  Evidence for the pathway: by sequence model

Sub-pathway: siroheme from sirohydrochlorin
Step 1 of 1: Siroheme synthase, gene cysG (Tcr_1160), UniProt Q31GG8, EC 2.1.1.107, 1.3.1.76, 4.99.1.4
  uroporphyrinogen III + 2 S-adenosyl-L-methionine = precorrin-2 + 2 S-adenosyl-L-homocysteine + H(+) [RHEA:32459]
  precorrin-2 + NAD(+) = sirohydrochlorin + NADH + 2 H(+) [RHEA:15613]
  siroheme + 2 H(+) = sirohydrochlorin + Fe(2+) [RHEA:24360]
  Function: Multifunctional enzyme that catalyzes the SAM-dependent methylations of uroporphyrinogen III at position C-2 and C-7 to form precorrin-2 via precorrin-1. Then it catalyzes the NAD-dependent ring dehydrogenation of precorrin-2 to yield sirohydrochlorin. Finally, it catalyzes the ferrochelation of sirohydrochlorin to yield siroheme.
  Evidence for the pathway: by sequence model
